Pathway figure: Timeline of scientific milestones regarding biocatalytic applications for the use of C1 building blocks towards a CCE
Paper: Industrial applicability of enzymatic and whole-cell processes for the utilization of C1 building blocks. Giovanni Davide Barone, et al. Nat Commun. 2025;16(NA). PMC12316909, F1

Caption: Milestones are divided into the application of (isolated) enzymes and fermentative approaches operating in (engineered) whole-cells. CETCH Crotonyl-CoA/ethylmalonyl-CoA/hydroxybutyryl-CoA, sMMO Soluble methane monooxygenase, HOPAC Hydroxypropionyl-CoA/acrylyl-CoA, MAP MeOH-alanine pathway, Lcm L-lactyl-CoA mutase, FDH Formate dehydrogenase, FalDH Formaldehyde dehydrogenase
